Organism: Mus musculus

Ligands in cell-cell communication lists:
1. Ephb2 (Ephrin type-B receptor 2): listed by Baccin 2020, ConnectomeDB2025, OmniPath ligrecextra; most lists have ligand and receptor the other way round; membrane ligand; curators' verdict: not expressed; PMID 20410461, 22568954
2. Ephb3 (Ephrin type-B receptor 3): listed by Baccin 2020, ConnectomeDB2025, OmniPath ligrecextra; most lists have ligand and receptor the other way round; inferred from the human pair; membrane ligand; curators' verdict: not expressed; PMID 22568954, 38426726, 9484836
3. Epha4 (Ephrin type-A receptor 4): listed by Baccin 2020, ConnectomeDB2025; most lists have ligand and receptor the other way round; inferred from the human pair; membrane ligand; curators' verdict: correct; PMID 22568954, 9330863
4. Ephb4 (Ephrin type-B receptor 4): listed by Baccin 2020, ConnectomeDB2025; most lists have ligand and receptor the other way round; inferred from the human pair; membrane ligand; curators' verdict: correct; PMID 22568954, 9330863
5. Efna5 (Ephrin-A5): listed by NicheNet v1; predicted
6. Ephb1 (Ephrin type-B receptor 1): listed by ConnectomeDB2025; most lists have ligand and receptor the other way round; inferred from the human pair; PMID 22568954
7. Ephb6 (Ephrin type-B receptor 6): listed by ConnectomeDB2025; most lists have ligand and receptor the other way round; inferred from the human pair; PMID 22568954
8. Reln (Reelin): listed by ConnectomeDB2025; PMID 21460838
9. Rhbdl2 (Rhomboid-related protein 2): listed by Baccin 2020; most lists have ligand and receptor the other way round; membrane ligand; curators' verdict: incorrect

Receptor: Efnb3
Protein name: Ephrin-B3